norharman
Mus musculus, Comparative Toxicogenomics Database, MeSH C010262

Norharman results in increased activity of protein:
- Ahr (PMID 28336214)

Norharman results in increased expression of mRNA:
- Cyp1a1 (PMID 28336214)

Norharman results in increased expression of protein:
- Cyp1a1 (PMID 28336214)

Interactions in context:
- norharman inhibits the reaction [Lipids metabolite results in increased activity of AHR protein] (PMID 27020609)
